MNXR116724: reaction in the MetaNetX namespace

Reaction: D-glucose (MNXM1364061) + a protopanaxadiol-type ginsenoside with one glucosyl residue at position 3 (MNXM148007) = a protopanaxadiol-type ginsenoside with two glucosyl residues at position 3 (MNXM148008) + H2O (WATER)
Not balanced or not checked.
Compounds:
- D-glucose (MNXM1364061; chebi:4167), C6H12O6, charge 0, SMILES OC[C@H]1OC(O)[C@H](O)[C@@H](O)[C@@H]1O
- a protopanaxadiol-type ginsenoside with one glucosyl residue at position 3 (MNXM148007; metacycM:3Glc-Protopanaxadiol-ginsenosides), C36H61O8*, charge 0, SMILES [*]O[C@@](C)(CCC=C(C)C)[C@H]1CC[C@]2(C)[C@@H]1[C@H](O)C[C@@H]1[C@@]3(C)CC[C@H](O[C@@H]4O[C@H](CO)[C@@H](O)[C@H](O)[C@H]4O)C(C)(C)[C@@H]3CC[C@]12C
- a protopanaxadiol-type ginsenoside with two glucosyl residues at position 3 (MNXM148008; metacycM:3GlcGlc-Protopanaxadiol-ginsenosides), C42H71O13*, charge 0, SMILES [*]O[C@@](C)(CCC=C(C)C)[C@H]1CC[C@]2(C)[C@@H]1[C@H](O)C[C@@H]1[C@@]3(C)CC[C@H](O[C@@H]4O[C@H](CO)[C@@H](O)[C@H](O)[C@H]4O[C@@H]4O[C@H](CO)[C@@H](O)[C@H](O)[C@H]4O)C(C)(C)[C@@H]3CC[C@]12C
- H2O (WATER; mnx:WATER), H2O, charge 0, SMILES [H]O[H]

The same reaction in each source database:
- MetaCyc RXN-11131: a protopanaxadiol-type ginsenoside with two glucosyl residues at position 3 + H2O => a protopanaxadiol-type ginsenoside with one glucosyl residue at position 3 + D-glucopyranose
